# Fosphenytoin sodium hydrate (JAN)
KEGG drug D07595
Also called: Fostoin (TN)

## Properties
Formula: C16H13N2O6P. 7H2O. 2Na
Exact mass: 532.1046
Mol weight: 532.34

## Efficacy
Anticonvulsant

## Targets
SCN1A
SCN2A
SCN3A
SCN4A
SCN5A
SCN8A
SCN9A
SCN10A
SCN11A

## Pathways of the targets
Dopaminergic synapse (hsa04728)

## Metabolism
Enzyme: CYP2C9; CYP2C19

## Interactions
CYP induction: CYP3A4, CYP2B6
Transporter induction: ABCB1

## Class
Neuropsychiatric agent
DG03199  Antiepileptic agent
DG02031  Hydantoin antiepileptic
Metabolizing enzyme substrate
DG01642  CYP2C9 substrate
DG01639  CYP2C19 substrate
Metabolizing enzyme inducer
DG02891  CYP2B6 inducer
DG02853  CYP3A/CYP3A4 inducer
DG01635  CYP3A4 inducer
Transporter inducer
DG01893  ABCB1 inducer

## Classification
Anatomical Therapeutic Chemical (ATC) classification > N NERVOUS SYSTEM > N03 ANTIEPILEPTICS > N03A ANTIEPILEPTICS > N03AB Hydantoin derivatives > N03AB05 Fosphenytoin
USP drug classification > Anticonvulsants > Sodium Channel Agents > Fosphenytoin
Therapeutic category of drugs in Japan > 1  Agents affecting nervous system and sensory organs > 11  Agents affecting central nervous system > 113  Antiepileptics > 1132  Hydantoins
Drug groups > Neuropsychiatric agent > DG03199  Antiepileptic agent > DG02031  Hydantoin antiepileptic > DG00847  Fosphenytoin
Drug groups > Metabolizing enzyme substrate > DG01642  CYP2C9 substrate > DG00847  Fosphenytoin
Drug groups > Metabolizing enzyme substrate > DG01639  CYP2C19 substrate > DG00847  Fosphenytoin
Drug groups > Metabolizing enzyme inducer > DG02891  CYP2B6 inducer > DG00847  Fosphenytoin
Drug groups > Metabolizing enzyme inducer > DG02853  CYP3A/CYP3A4 inducer > DG01635  CYP3A4 inducer > DG00847  Fosphenytoin
Drug groups > Transporter inducer > DG01893  ABCB1 inducer > DG00847  Fosphenytoin
Drug classes > Neuropsychiatric agent > DG03199  Antiepileptic agent
Target-based classification of drugs > Ion channels > Voltage-gated ion channels > Sodium channels > SCN1A
Target-based classification of drugs > Ion channels > Voltage-gated ion channels > Sodium channels > SCN2A
Target-based classification of drugs > Ion channels > Voltage-gated ion channels > Sodium channels > SCN3A
Target-based classification of drugs > Ion channels > Voltage-gated ion channels > Sodium channels > SCN4A
Target-based classification of drugs > Ion channels > Voltage-gated ion channels > Sodium channels > SCN5A
Target-based classification of drugs > Ion channels > Voltage-gated ion channels > Sodium channels > SCN8A
Target-based classification of drugs > Ion channels > Voltage-gated ion channels > Sodium channels > SCN9A
Target-based classification of drugs > Ion channels > Voltage-gated ion channels > Sodium channels > SCN10A
Target-based classification of drugs > Ion channels > Voltage-gated ion channels > Sodium channels > SCN11A
New drug approvals in Japan [br08318.html] > Drugs with new active ingredients
Drug metabolizing enzymes and transporters [br08309.html] > Drug metabolizing enzymes
Drug metabolizing enzymes and transporters [br08309.html] > Drug transporters

## Comment
Hydantoin derivative
Active form of prodrug: Phenytoin
Therapeutic category: 1132
ATC code: N03AB05
Chemical structure group: DG00847
Product (DG00847): D02096<US> D07595<JP>

## Cross-references
PubChem: 96024448
LigandBox: D07595
